Organism: Endomicrobium trichonymphae

Sub-pathway: D-glyceraldehyde 3-phosphate and glycerone phosphate from D-glucose
Step 2 of 4: Glucose-6-phosphate isomerase, gene pgi (TGRD_418), UniProt B1H069, EC 5.3.1.9
  alpha-D-glucose 6-phosphate = beta-D-fructose 6-phosphate [RHEA:11816]
  Location: Cytoplasm
  Function: Catalyzes the reversible isomerization of glucose-6-phosphate to fructose-6-phosphate.
  Evidence for the pathway: by sequence model

Sub-pathway: D-glyceraldehyde 3-phosphate from glycerone phosphate
Step 1 of 1: Triosephosphate isomerase, gene tpiA (TGRD_312), UniProt B1GZW3, EC 5.3.1.1
  D-glyceraldehyde 3-phosphate = dihydroxyacetone phosphate [RHEA:18585]
  Location: Cytoplasm
  Evidence for the pathway: by sequence model

Sub-pathway: pyruvate from D-glyceraldehyde 3-phosphate
Step 3 of 5: 2,3-bisphosphoglycerate-dependent phosphoglycerate mutase, gene gpmA (TGRD_340), UniProt B1GZZ1, EC 5.4.2.11
  (2R)-2-phosphoglycerate = (2R)-3-phosphoglycerate [RHEA:15901]
  Evidence for the pathway: by sequence model
Step 4 of 5: Enolase, gene eno (TGRD_627), UniProt B1GYL7, EC 4.2.1.11
  (2R)-2-phosphoglycerate = phosphoenolpyruvate + H2O [RHEA:10164]
  Cofactors: Mg(2+)
  Location: Cytoplasm. Secreted. Cell surface
  Evidence for the pathway: by sequence model

Pathway: glycolysis (carbohydrate degradation) in Endomicrobium trichonymphae.
